Pathway: L-histidine biosynthesis
Organism: Escherichia coli O1:K1 / APEC

Class: Amino-acid biosynthesis

Sub-pathway: L-histidine from 5-phospho-alpha-D-ribose 1-diphosphate
Step 1 of 9: ATP phosphoribosyltransferase, gene hisG (Ecok1_19270), UniProt A1ACN1, EC 2.4.2.17
  1-(5-phospho-beta-D-ribosyl)-ATP + diphosphate = 5-phospho-alpha-D-ribose 1-diphosphate + ATP [RHEA:18473]
  Cofactors: Mg(2+)
  Regulation: Feedback inhibited by histidine.
  Location: Cytoplasm
  Evidence for the pathway: by sequence model
Step 4 of 9: 1-(5-phosphoribosyl)-5-[(5-phosphoribosylamino)methylideneamino] imidazole-4-carboxamide isomerase, gene hisA (Ecok1_19320), UniProt A1ACN6, EC 5.3.1.16
  1-(5-phospho-beta-D-ribosyl)-5-[(5-phospho-beta-D-ribosylamino)methylideneamino]imidazole-4-carboxamide = 5-[(5-phospho-1-deoxy-D-ribulos-1-ylimino)methylamino]-1-(5-phospho-beta-D-ribosyl)imidazole-4-carboxamide [RHEA:15469]
  Location: Cytoplasm
  Evidence for the pathway: by sequence model
Step 5 of 9: Imidazole glycerol phosphate synthase subunit HisF, gene hisF (Ecok1_19330), UniProt A1ACN7, EC 4.3.2.10
  5-[(5-phospho-1-deoxy-D-ribulos-1-ylimino)methylamino]-1-(5-phospho-beta-D-ribosyl)imidazole-4-carboxamide + L-glutamine = D-erythro-1-(imidazol-4-yl)glycerol 3-phosphate + 5-amino-1-(5-phospho-beta-D-ribosyl)imidazole-4-carboxamide + L-glutamate + H(+) [RHEA:24793]
  Location: Cytoplasm
  Evidence for the pathway: by sequence model
Step 7 of 9: Histidinol-phosphate aminotransferase, gene hisC (Ecok1_19290), UniProt A1ACN3, EC 2.6.1.9
  L-histidinol phosphate + 2-oxoglutarate = 3-(imidazol-4-yl)-2-oxopropyl phosphate + L-glutamate [RHEA:23744]
  Cofactors: pyridoxal 5'-phosphate
  Evidence for the pathway: by sequence model
